SynGO synapse annotation of Lrrtm4
GO-CAM causal activity model. Organism: Rattus norvegicus.
Rationale: Fig. 3c,d LRRTM4 localizes to the postsynaptic density of glutamatergic synapses Literal "LRRTM4 puncta partially overlapped with the presynaptic excitatory marker VGlut1 (Figure 3C) and colocalized with the postsynaptic glutamate receptor subunit GluR1 (Figure 3D)." 15/5/2017 Pim - There is reason to interpret the low-resolution data to support post-synaptic localization of LRRTM4. 1. Literal: "The LRRTM4 transcript is only expressed in DG granule cells in this region (Figure 3A), suggesting that LRRTM4 localizes to granule cell dendrites" --> in the postsynaptic neuron 2. Literal: " LRRTM4 puncta partially overlapped with the presynaptic excitatory marker VGlut1 (Figure 3C) and colocalized with the postsynaptic glutamate receptor subunit GluR1 (Figure 3D)." -> sign of localization in synaptic cleft. Authors conclude: "These data suggest that endogenous LRRTM4 localizes to the postsynaptic density of glutamatergic synapses". Experimental description: Literal from M&M "Hippocampal neurons were cultured from P0 Long-Evans rats (Charles River) and plated on poly-D-lysine-coated (Millipore) and laminin-coated (Invitrogen) chamber slides"
Gene products: Lrrtm4

Annotated activities:
1. activity of Lrrtm4 [PMID 23911103]
   occurs in: postsynaptic density membrane (part of glutamatergic synapse (part of hippocampal formation)) [PMID 23911103]